Curated chemical-gene interactions, Comparative Toxicogenomics Database
Organism: Sus scrofa

The compound results in increased expression of protein:
- IL1B, IL6, TNF (PMID 31302221)
- CALCA, VIP (PMID 30222996)

The compound results in increased expression of protein modified form:
- TAC1 (PMID 30222996)

Effects on cell and tissue processes:
- the compound results in increased cellular response to xenobiotic stimulus, in Ileum, Neurons (PMID 31302221)
- the compound results in increased innervation, in Stomach, Enteric Nervous System (PMID 30222996)
- the compound results in increased leukocyte migration, in Ileum (PMID 31302221)

Compound: Acrylamide (MeSH D020106)
